Peptidoglycan recycling in Shigella flexneri

Class: Cell wall biogenesis

Member: Anhydro-N-acetylmuramic acid kinase, gene anmK (SF1667), UniProt Q83KX8, EC 2.7.1.170
  1,6-anhydro-N-acetyl-beta-muramate + ATP + H2O = N-acetyl-D-muramate 6-phosphate + ADP + H(+) [RHEA:24952]
  Function: Catalyzes the specific phosphorylation of 1,6-anhydro-N-acetylmuramic acid (anhMurNAc) with the simultaneous cleavage of the 1,6-anhydro ring, generating MurNAc-6-P. Is required for the utilization of anhMurNAc either imported from the medium or derived from its own cell wall murein, and thus plays a role in cell wall recycling.
  Evidence for the pathway: by sequence model
Member: N-acetylmuramic acid 6-phosphate etherase, gene murQ (SF2481), UniProt Q83QN4, EC 4.2.1.126
  N-acetyl-D-muramate 6-phosphate + H2O = N-acetyl-D-glucosamine 6-phosphate + (R)-lactate [RHEA:26410]
  Evidence for the pathway: by sequence model
Member: N-acetyl-D-glucosamine kinase, gene nagK (SF1123), UniProt Q83RR9, EC 2.7.1.59
  N-acetyl-D-glucosamine + ATP = N-acetyl-D-glucosamine 6-phosphate + ADP + H(+) [RHEA:17417]
  Function: Catalyzes the phosphorylation of N-acetyl-D-glucosamine (GlcNAc) derived from cell-wall degradation, yielding GlcNAc-6-P.
  Evidence for the pathway: by sequence model
Member: Beta-hexosaminidase, gene nagZ (SF1111), UniProt Q7UCW4, EC 3.2.1.52
  Hydrolysis of terminal non-reducing N-acetyl-D-hexosamine residues in N-acetyl-beta-D-hexosaminides.
  Location: Cytoplasm
  Evidence for the pathway: by sequence model
